# mardepodect
Type: synthetic organic

Targets:
phosphodiesterase 10A [PDE10A] (inhibitor, inhibition, selective; pIC50 9.4; human; PMID 19630403)
phosphodiesterase 10A [Pde10a] (inhibitor, inhibition; pIC50 9.7; rat; PMID 18287214)